Organism: Homo sapiens

Regulation collected from pathway and interaction resources:
1. ITGA6 (Integrin alpha-6) activates [this gene product] [SIGNOR; PMID 16436605]
2. ITGB4 (Integrin beta-4) activates [this gene product] [SIGNOR; PMID 16436605]
3. SOX10 (Transcription factor SOX-10) induces transcription of [this gene product] [ExTRI, TRRUST, DoRothEA confidence D; PMID 11734543, 21411665]
4. AR (Androgen receptor) regulates transcription of [this gene product] [HTRIdb; PMID 20610535]
5. CNOT7 (CCR4-NOT transcription complex subunit 7) induces transcription of [this gene product] [TRRUST; PMID 15937477]
6. CNOT8 (CCR4-NOT transcription complex subunit 8) regulates transcription of [this gene product] [TRRUST; PMID 15937477]
7. EGR2 (E3 SUMO-protein ligase EGR2) induces transcription of [this gene product] [ExTRI, NTNU.Curated; PMID 21411665]
8. hsa-miR-139 targets the mRNA of [this gene product] [miRTarBase; PMID 32174796]
9. hsa-miR-767-5p targets the mRNA of [this gene product] [miRTarBase; PMID 32333091]
10. Binding partners, no direction known: CANX [HPRD, SPIKE; PMID 12119418, 16189514]; KLRC1 [HuRI, IntAct; PMID 25416956, 32296183]; PEX19 [HPRD, SPIKE; PMID 10704444, 16189514]; SMIM3 [HINT, HuRI, IntAct; PMID 25910212, 25416956, 32296183]

Intercellular roles and location: plasma membrane, tight junction, transmembrane

Target: PMP22
Identifier: Q01453
Protein name: Peripheral myelin protein 22